# Lipopolysaccharide 1,3-galactosyltransferase (rfaI, b3627, UniProt P27128); also called Lipopolysaccharide 3-alpha-galactosyltransferase

Organism: Escherichia coli K-12 MG1655
EC: 2.4.1.73
General function: Involved in transferase activity, transferring glycosyl groups
Specific function: UDP-galactose + lipopolysaccharide = UDP + 3- alpha-D-galactosyl-[lipopolysaccharide glucose]

## Reactions
Uridine diphosphategalactose + LPS (1-O-antigen) <=> Uridine 5'-diphosphate + 3-alpha-D-Galactosyl-[lipopolysaccharide glucose]
galactosyl-glucosyl-inner core oligosaccharide lipid A + UDP-Glucose => glucosyl-galactosyl-glucosyl-inner core oligosaccharide lipid A + Hydrogen ion + Uridine 5'-diphosphate
Uridine diphosphategalactose + LPS (1-O-antigen) => Uridine 5'-diphosphate + 3-alpha-D-galactosyl-[lipopolysaccharide glucose]

## Pathways
Lipopolysaccharide biosynthesis (PW000831); lipopolysaccharide biosynthesis II (PW001905); lipopolysaccharide biosynthesis III (PW002059)

## Metabolites
galactosyl-(glucosyl)2-(heptosyl)3-Kdo2-lipid A-bisphosphate; galactosyl-glucosyl-(heptosyl)3-Kdo2-lipid A-bisphosphate; Galactosyl-glucosyl-heptosyl3-KDO2-lipid A-bisphosphate; Galactosyl-glucosyl2-heptosyl3-KDO2-lipid A-bisphosphate; Hydrogen ion; LPS (1-O-antigen); UDP-Glucose; Uridine 5'-diphosphate; Uridine diphosphategalactose

## Gene Ontology
Function: catalytic activity; lipopolysaccharide 3-alpha-galactosyltransferase activity; transferase activity; transferase activity, transferring glycosyl groups; UDP-galactosyltransferase activity; UDP-glycosyltransferase activity
Process: lipid biosynthetic process; lipid metabolic process; lipopolysaccharide biosynthetic process; metabolic process; primary metabolic process

## References
PMID 9278503, PMID 16738553, PMID 1624461, PMID 8041620